MNXR120639: reaction in the MetaNetX namespace

Reaction: L-threonine (MNXM142) + O-[S-3-hydroxy-4-methylanthranilyl]serine residue (MNXM163539) + L-valine (MNXM199) + 2 ATP (MNXM3) = a 3-hydroxy-4-methyl-anthranilyl-L-threonyl-D-valyl-[AcmD acyl-carrier protein] (MNXM164427) + 2 H(+) (MNXM1) + 2 ADP (MNXM40333) + 2 phosphate (MNXM9)
Mass and charge balanced.
Compounds:
- L-threonine (MNXM142; chebi:57926), C4H9NO3, charge 0, SMILES C[C@@H](O)[C@H]([NH3+])C(=O)[O-]
- O-[S-3-hydroxy-4-methylanthranilyl]serine residue (MNXM163539; chebi:131912), C22H32N4O10PS*2, charge -1, SMILES [*]N[C@@H](COP(=O)([O-])OCC(C)(C)[C@@H](O)C(=O)NCCC(=O)NCCSC(=O)C1=C(N)C(O)=C(C)C=C1)C([*])=O
- L-valine (MNXM199; chebi:57762), C5H11NO2, charge 0, SMILES CC(C)[C@H]([NH3+])C(=O)[O-]
- ATP (MNXM3; chebi:30616), C10H12N5O13P3, charge -4, SMILES NC1=NC=NC2=C1N=CN2[C@@H]1O[C@H](COP(=O)([O-])OP(=O)([O-])OP(=O)([O-])[O-])[C@@H](O)[C@H]1O
- a 3-hydroxy-4-methyl-anthranilyl-L-threonyl-D-valyl-[AcmD acyl-carrier protein] (MNXM164427; metacycM:4-MHA-THR-VAL-AcmD-Proteins), C31H48N6O13PS*2, charge -1, SMILES [*]N[C@@H](COP(=O)([O-])OCC(C)(C)[C@@H](O)C(=O)NCCC(=O)NCCSC(=O)[C@H](NC(=O)[C@@H](NC(=O)C1=C(N)C(O)=C(C)C=C1)[C@@H](C)O)C(C)C)C([*])=O
- H(+) (MNXM1; mnx:PROTON), H, charge 1, SMILES [H+]
- ADP (MNXM40333; chebi:456216), C10H12N5O10P2, charge -3, SMILES NC1=NC=NC2=C1N=CN2[C@@H]1O[C@H](COP(=O)([O-])OP(=O)([O-])[O-])[C@@H](O)[C@H]1O
- phosphate (MNXM9; chebi:43474), HO4P, charge -2, SMILES [H]OP(=O)([O-])[O-]
EC numbers: 6.3.1

The same reaction in each source database:
- MetaCyc RXN-17076: a 3-hydroxy-4-methyl-anthranilyl-[AcmD acyl-carrier protein] + L-threonine + L-valine + 2 ATP => a 3-hydroxy-4-methyl-anthranilyl-L-threonyl-D-valyl-[AcmD acyl-carrier protein] + 2 ADP + 2 phosphate + 2 H+
